Norfenfluramine
organism not stated, Comparative Toxicogenomics Database, MeSH D009642

Interactions in context:
- Norfenfluramine binds to and results in increased activity of HTR2B protein (PMID 19092640)
